JWS Online model zatorskyc


The SBML for this model was obtained from the BioModels database (BioModels ID: BIOMD0000000156). Biomodels notes: "The model reproduces time profile of p53 and Mdm2 as depicted in Fig 6B of the paper for Model 5. Results obtained using MathSBML." JWS Online curation: This model was curated by reproducing the figures as described in the BioModels Notes. No additional changes were made.

Oscillations and variability in the p53 system.

  • Naama Geva-Zatorsky
  • Nitzan Rosenfeld
  • Shalev Itzkovitz
  • Ron Milo
  • Alex Sigal
  • Erez Dekel
  • Talia Yarnitzky
  • Yuvalal Liron
  • Paz Polak
  • Galit Lahav
  • Uri Alon
Mol. Syst. Biol. 2006; 2 :
Abstract
Understanding the dynamics and variability of protein circuitry requires accurate measurements in living cells as well as theoretical models. To address this, we employed one of the best-studied protein circuits in human cells, the negative feedback loop between the tumor suppressor p53 and the oncogene Mdm2. We measured the dynamics of fluorescently tagged p53 and Mdm2 over several days in individual living cells. We found that isogenic cells in the same environment behaved in highly variable ways following DNA-damaging gamma irradiation: some cells showed undamped oscillations for at least 3 days (more than 10 peaks). The amplitude of the oscillations was much more variable than the period. Sister cells continued to oscillate in a correlated way after cell division, but lost correlation after about 11 h on average. Other cells showed low-frequency fluctuations that did not resemble oscillations. We also analyzed different families of mathematical models of the system, including a novel checkpoint mechanism. The models point to the possible source of the variability in the oscillations: low-frequency noise in protein production rates, rather than noise in other parameters such as degradation rates. This study provides a view of the extensive variability of the behavior of a protein circuit in living human cells, both from cell to cell and in the same cell over time.

1.0 item
3600.0 second
Compartments (id, dimensions, size)
compartment cell 3.0 1.0
Species (id, initial quantity, compartment)
x p53 0.02 compartment (cell)
y Mdm2 0.2 compartment (cell)
y0 precursor Mdm2 0.5 compartment (cell)

Reactions (id, equation, then rate law)
R1 p53 production ∅ > x

compartment * Theta * x * psi
R3 Mdm2 dependent p53 degradation x > ∅

compartment * alpha_xy * y * x
R4 p53 dependent Mdm2 precursor production ∅ > y0

compartment * beta_y * x * psi
R5 Mdm2 synthesis from precursor y0 > y

compartment * alpha_0 * y0
R6 Mdm2 degradation y = ∅

compartment * alpha_y * y

Global parameters

Id Value
Theta 2.0
alpha_0 1.1
alpha_x 0.0
alpha_xy 3.7
alpha_y 0.9
beta_y 1.5
psi 1.0

Local parameters

Id Value Reaction

Assignment rules

Rate rules

Algebraic rules

Trigger Assignments